L-methionine biosynthesis via salvage pathway in Shewanella loihica (strain ATCC BAA-1088 / PV-4)

Class: Amino-acid biosynthesis

Sub-pathway: S-methyl-5-thio-alpha-D-ribose 1-phosphate from S-methyl-5'-thioadenosine (hydrolase route)
Step 1 of 2: 5'-methylthioadenosine/S-adenosylhomocysteine nucleosidase, gene mtnN (Shew_1027), UniProt A3QBQ0, EC 3.2.2.9
  S-adenosyl-L-homocysteine + H2O = S-(5-deoxy-D-ribos-5-yl)-L-homocysteine + adenine [RHEA:17805]
  S-methyl-5'-thioadenosine + H2O = 5-(methylsulfanyl)-D-ribose + adenine [RHEA:13617]
  5'-deoxyadenosine + H2O => 5-deoxy-D-ribose + adenine [RHEA:29859]
  Function: Catalyzes the irreversible cleavage of the glycosidic bond in both 5'-methylthioadenosine (MTA) and S-adenosylhomocysteine (SAH/AdoHcy) to adenine and the corresponding thioribose, 5'-methylthioribose and S-ribosylhomocysteine, respectively. Also cleaves 5'-deoxyadenosine, a toxic by-product of radical S-adenosylmethionine (SAM) enzymes, into 5-deoxyribose and adenine.
  Evidence for the pathway: by sequence model

Sub-pathway: L-methionine from S-methyl-5-thio-alpha-D-ribose 1-phosphate
Step 3 of 6: Enolase-phosphatase E1, gene mtnC (Shew_3771), UniProt A3QJI9, EC 3.1.3.77
  5-methylsulfanyl-2,3-dioxopentyl phosphate + H2O = 1,2-dihydroxy-5-(methylsulfanyl)pent-1-en-3-one + phosphate [RHEA:21700]
  Cofactors: Mg(2+)
  Function: Bifunctional enzyme that catalyzes the enolization of 2,3-diketo-5-methylthiopentyl-1-phosphate (DK-MTP-1-P) into the intermediate 2-hydroxy-3-keto-5-methylthiopentenyl-1-phosphate (HK-MTPenyl-1-P), which is then dephosphorylated to form the acireductone 1,2-dihydroxy-3-keto-5-methylthiopentene (DHK-MTPene).
  Evidence for the pathway: by sequence model
Step 4 of 6: Enolase-phosphatase E1, gene mtnC (Shew_3771), UniProt A3QJI9, EC 3.1.3.77
  5-methylsulfanyl-2,3-dioxopentyl phosphate + H2O = 1,2-dihydroxy-5-(methylsulfanyl)pent-1-en-3-one + phosphate [RHEA:21700]
  Cofactors: Mg(2+)
  Evidence for the pathway: by sequence model
